A KEGG ortholog group

[Functional classification]
* KEGG Orthology (KO) > Not Included in Pathway or Brite > Unclassified: metabolism > Enzymes with EC numbers
* Enzymes > 2. Transferases > 2.4  Glycosyltransferases > 2.4.1  Hexosyltransferases > 2.4.1.272  this ortholog

This ortholog is soyasapogenol B glucuronide galactosyltransferase.
KEGG ortholog K18822
Symbol: UGT73P2
EC: 2.4.1.272

[References]
* Shibuya M et al. Identification and characterization of glycosyltransferases involved in the biosynthesis of soyasaponin I in Glycine max. FEBS Lett 584:2258-64 (2010) doi:10.1016/j.febslet.2010.03.037
